UV-327
Oncorhynchus mykiss, Comparative Toxicogenomics Database, MeSH C000727153

UV-327 results in decreased expression of mRNA:
- ABCB6A, ADNPA, BLOC1S5, CDH11, CLN3, CREBZF, CTU2, EXT1C, FUNDC1, GRAMD1C, KNSTRN, NAGK, NDUFAF7, PGR, SAMD13, SFXN2, TEBP, UBE2B, VIG1 (PMID 38923588)

UV-327 results in increased expression of mRNA:
- ACOX1, BTBD3B, ITPKCA (PMID 38923588)

Effects on cell and tissue processes:
- UV-327 results in decreased behavior, in Embryo, Nonmammalian (PMID 38923588)
